Escitalopram Action Pathway
Source: PathBank, through Pathway Commons. Organism: Homo sapiens.
Pathway Commons derived these pairs by rule from the database's reactions. Any PMIDs belong to those reactions, and may not test the pair.

Relations between its molecules:
- Each of ABCC8, KCND2, KCNE2, KCNH2, KCNIP2 catalyses a step that precedes the step catalysed by ATP1A1, ATP1A2, ATP1A3, ATP1A4, ATP1B1, ATP1B2, ATP1B3, FXYD2 [PMID 2430951, 2477373, 2559024, 2838329, 8798450, 8918259 and 64 more].
- ALG10B catalyses a step that precedes the step catalysed by ATP1A1, ATP1A2, ATP1A3, ATP1A4, ATP1B1, ATP1B2, ATP1B3, FXYD2.
- Each of ATP1A1, ATP1A2, ATP1A3, ATP1A4, ATP1B1, ATP1B2, ATP1B3, FXYD2 catalyses a step that precedes the step catalysed by CHRNA4, CHRNB2, SCN10A, SCN1B, SCN5A [PMID 1309946, 1325650, 2430951, 2477373, 2559024, 2838329 and 51 more]; SNTA1, SNTB1, SNTB2.
- Each of CHRNA4, CHRNB2 catalyses a step that precedes the step catalysed by ATP1A1, ATP1A2, ATP1A3, ATP1A4, ATP1B1, ATP1B2, ATP1B3, FXYD2 [PMID 1309946, 1325650, 2430951, 2477373, 2559024, 2838329 and 51 more].
- Each of ABCC8, KCND2, KCNE2, KCNH2, KCNIP2 controls transport of the chemical potassium(1+) [PMID 9023774, 9230439, 9452476, 9831708, 10025409, 10219239 and 51 more].
- ALG10B controls transport of the chemical potassium(1+).
- Each of CACNA1A, CACNB1, GRIN1, GRIN2A, ORAI1 controls transport of the chemical calcium(2+) [PMID 1309948, 2457808, 2844759, 5961668, 6218823, 8107964 and 49 more].
- Each of CACNA1C, CACNA2D2 controls transport of the chemical calcium(2+) [PMID 1309948, 2457808, 2844759, 5961668, 6218823, 7641683 and 63 more].
- Each of CACNA1G, CACNA1H, GRIN3A, KCNQ2, KCNQ3, KCNQ4, KCNQ5 controls transport of the chemical calcium(2+).
- Each of CHRNA4, CHRNB2 controls transport of the chemical sodium(1+) [PMID 1309946, 1325650, 7720699, 8626462, 8987816, 9037075 and 38 more]; potassium(1+); calcium(2+) [PMID 1309948, 2457808, 2844759, 5961668, 6218823, 8107964 and 49 more].
- Each of SCN10A, SCN1B, SCN5A controls transport of the chemical sodium(1+) [PMID 1309946, 1325650, 7720699, 8626462, 8987816, 9037075 and 38 more].
- Each of SNTA1, SNTB1, SNTB2 controls transport of the chemical sodium(1+).
- Found in complexes with one another: ATP1A1, ATP1A2, ATP1A3, ATP1A4, ATP1B1, ATP1B2, ATP1B3, FXYD2 [PMID 14681455, 18075585, 19542013, 21228272, 25772291, 35803952 and 1 more].
- Found in complexes with one another: CACNA1A, CACNA2D2, CACNB1.
- Found in complexes with one another: GRIN1, GRIN2A, GRIN3A [PMID 14681455, 18184566, 19793963, 22246434, 24386575, 25556790 and 1 more].
- Found in complexes with one another: CHRNA4, CHRNB2 [PMID 12202488].
- Found in complexes with one another: KCND2, KCNIP2 [PMID 11747815, 14681455].
- Found in complexes with one another: SCN10A, SCN1B.

Genes (36): ABCC8, ALG10B, ATP1A1, ATP1A2, ATP1A3, ATP1A4, ATP1B1, ATP1B2, ATP1B3, CACNA1A, CACNA1C, CACNA1G, CACNA1H, CACNA2D2, CACNB1, CHRNA4, CHRNB2, FXYD2, GRIN1, GRIN2A, GRIN3A, KCND2, KCNE2, KCNH2, KCNIP2, KCNQ2, KCNQ3, KCNQ4, KCNQ5, ORAI1, SCN10A, SCN1B, SCN5A, SNTA1, SNTB1, SNTB2
Small molecules (3): calcium(2+); potassium(1+); sodium(1+)